glycylglycyl-L-isoleucine(out) + H(+)(out) = glycylglycyl-L-isoleucine(in) + H(+)(in)
Rhea reaction RHEA:64436

Left side:
- glycylglycyl-L-isoleucine [Gly-Gly-Ile zwitterion] (outside): CHEBI:155850; formula C10H19N3O4, charge 0; SMILES CC[C@H](C)[C@H](NC(=O)CNC(=O)C[NH3+])C(=O)[O-]
- H(+) [hydron] (outside): CHEBI:15378; formula H, charge 1; SMILES [H+]
Right side:
- glycylglycyl-L-isoleucine [Gly-Gly-Ile zwitterion] (inside): CHEBI:155850; formula C10H19N3O4, charge 0; SMILES CC[C@H](C)[C@H](NC(=O)CNC(=O)C[NH3+])C(=O)[O-]
- H(+) [hydron] (inside): CHEBI:15378; formula H, charge 1; SMILES [H+]
Reaction SMILES (left to right): CC[C@H](C)[C@H](NC(=O)CNC(=O)C[NH3+])C(=O)[O-].[H+]>>CC[C@H](C)[C@H](NC(=O)CNC(=O)C[NH3+])C(=O)[O-].[H+]
Status: approved, transport across a membrane, chemically balanced.
Specific form of: an L-amino acid tripeptide(out) + H(+)(out) = an L-amino acid tripeptide(in) + H(+)(in) (RHEA:64400)

Enzymes curated in Swiss-Prot (5 proteins, 5 organisms):
- Homo sapiens (Human): SLC15A1, Solute carrier family 15 member 1 (P46059; physiological direction left-to-right; experimental; PMID:7896779)
- Canis lupus familiaris (Dog) (Canis familiaris): SLC15A1, Solute carrier family 15 member 1 (Q8WMX5; physiological direction left-to-right; by similarity)
- Mus musculus (Mouse): Slc15a1, Solute carrier family 15 member 1 (Q9JIP7; physiological direction left-to-right; by similarity)
- Oryctolagus cuniculus (Rabbit): SLC15A1, Solute carrier family 15 member 1 (P36836; physiological direction left-to-right; by similarity)
- Rattus norvegicus (Rat): Slc15a1, Solute carrier family 15 member 1 (P51574; physiological direction left-to-right; by similarity)

Literature: PMID:7896779
